Calvin cycle in Chlorobaculum tepidum (strain ATCC 49652 / DSM 12025 / NBRC 103806 / TLS) (Chlorobium tepidum)

Class: Carbohydrate biosynthesis

Member: Fructose-1,6-bisphosphatase class 1, gene fbp (CT0358), UniProt Q8KFG8, EC 3.1.3.11
  beta-D-fructose 1,6-bisphosphate + H2O = beta-D-fructose 6-phosphate + phosphate [RHEA:11064]
  Cofactors: Mg(2+)
  Location: Cytoplasm
  Evidence for the pathway: by sequence model
